# brc-1/brd-1 E3 ubiquitin ligase complex
Organism: Caenorhabditis elegans
Complex Portal accession: CPX-375
Also called: CeBCD complex

E3 ubiquitin ligase containing complex that mediates the formation of 'Lys-6'-linked polyubiquitin chains and coordinates a diverse range of cellular pathways such as DNA damage repair, ubiquitination and transcriptional regulation to maintain genomic stability, initiating homologous recombination at stalled replication forks. The E3-ubiquitin ligase is responsible for ubiquitination at DNA-damage sites in response to ionizing radiation. The complex associates with the E2-ubiquitin-conjugating enzyme, let-70, to form an active E3-ubiquitin ligase on chromatin in response to DNA damage.

Gene Ontology: cellular response to DNA damage stimulus (GO:0006974); BRCA1-BARD1 complex (GO:0031436); ubiquitin protein ligase activity (GO:0061630); positive regulation of double-strand break repair via homologous recombination (GO:1905168)

Components:
1. brc-1 (Breast cancer type 1 susceptibility protein homolog, UniProt B6VQ60)
2. brd-1 (BRCA1-associated RING domain protein 1, UniProt Q21209)

EC: 2.3.2.27
Evidence: physical interaction evidence used in manual assertion (ECO:0000353); intact:EBI-3895773
References: PMID 24424777, PMID 14711411, PMID 16628214